Organism: Thermotogales bacterium TBF 19.5.1
Source: RegPrecise 3
Regulator type: RNA regulatory element
Size: 2 genes in 1 operons
Method: comparative genomics reconstruction; positions are relative to the first gene's start codon

Regulated operons:
Operon thiB-thiP
  Element: ATGGAACTGCCGGGG... at -141 (score 76.4)
  thiB (Kole_2154): Thiamin ABC transporter, substrate-binding component
  thiP (Kole_2153): Thiamin ABC transporter, transmembrane component

Regulon: TPP regulon
Biological process: Thiamine biosynthesis
Effector: Thiamine pyrophosphate
Regulator family: RF00059
Regulog: TPP - Thermotogales
